MNXR194806: (R)-mandelonitrile lyase

Reaction: cyanide + 2-naphthaldehyde = (2R)-Hydroxy-2-(naphthalen-2-yl)acetonitrile
Not balanced or not checked.
Compounds:
- cyanide (MNXM1107738; chebi:17514), CN, charge -1, SMILES [C-]#N
- 2-naphthaldehyde (MNXM4972; chebi:52368), C11H8O, charge 0, SMILES O=CC1=CC2=CC=CC=C2C=C1
- (2R)-Hydroxy-2-(naphthalen-2-yl)acetonitrile (MNXM1137208; sabiorkM:31451)
EC numbers: 4.1.2.10 ((R)-mandelonitrile lyase)

The same reaction in each source database:
- SABIO-RK 15346: Cyanide + 2-Naphthaldehyde = (2R)-Hydroxy-2-(naphthalen-2-yl)acetonitrile
